# TFAP2B (transcription factor AP-2 beta)

Organism: Homo sapiens
Source: HTRIdb
Content: experimentally verified transcription factor binding to human genes, grouped by technique and paper

Electrophoretic Mobility Shift Assay, PMID 15743775 (1):
- PTGDS (prostaglandin D2 synthase)
